CPD-177 (cpd24354) in ModelSEED biochemistry

formula C11H15O16P2R2, charge -3; SMILES *C(=O)OC[C@H](COP(=O)([O-])O[C@@H]1[C@H](O)[C@H](OP(=O)([O-])[O-])[C@@H](O)[C@H](O)[C@H]1O)OC(*)=O

Synonyms: PtdIns3P; a 1-phosphatidyl-1D-myo-inositol 3-phosphate

MetaCyc CPD-177

Formed in:
- ATP + L-1-phosphatidyl-inositols <=> ADP + H+ + CPD-177 (rxn16849, EC 2.7.1.137)
- H2O + 1-PHOSPHATIDYL-1D-MYO-INOSITOL-34-BISPH <=> Phosphate + CPD-177 (rxn17855, EC 3.1.3.66)
- H2O + 1-PHOSPHATIDYL-1D-MYO-INOSITOL-35-BISPH <=> Phosphate + CPD-177 (rxn21236, EC 3.1.3.-)
- Inositol 3-phosphate + CDPDIACYLGLYCEROL <=> CMP + H+ + CPD-177 (rxn22011)
Consumed in:
- ATP + CPD-177 <=> ADP + H+ + 1-PHOSPHATIDYL-1D-MYO-INOSITOL-35-BISPH (rxn17668, EC 2.7.1.150)
- H2O + CPD-177 <=> Phosphate + L-1-phosphatidyl-inositols (rxn20577, EC 3.1.3.64)
- ATP + CPD-177 <=> ADP + H+ + 1-PHOSPHATIDYL-1D-MYO-INOSITOL-34-BISPH (rxn21258, EC 2.7.1.149)